MNXR188277: 2-isopropylmalate synthase

Reaction: acetyl-CoA (MNXM1104266) + 3-methyl-2-oxobutanoate (MNXM732866) + H2O (WATER) = H(+) (MNXM1) + CoA (MNXM727276) + (2S)-2-isopropylmalate (MNXM730929)
Mass and charge balanced.
Compounds:
- acetyl-CoA (MNXM1104266; chebi:57288), C23H34N7O17P3S, charge -4, SMILES CC(=O)SCCNC(=O)CCNC(=O)[C@H](O)C(C)(C)COP(=O)([O-])OP(=O)([O-])OC[C@H]1O[C@@H](N2C=NC3=C2N=CN=C3N)[C@H](O)[C@@H]1OP(=O)([O-])[O-]
- 3-methyl-2-oxobutanoate (MNXM732866; chebi:11851), C5H7O3, charge -1, SMILES CC(C)C(=O)C(=O)[O-]
- H2O (WATER; mnx:WATER), H2O, charge 0, SMILES [H]O[H]
- H(+) (MNXM1; mnx:PROTON), H, charge 1, SMILES [H+]
- CoA (MNXM727276; chebi:57287), C21H32N7O16P3S, charge -4, SMILES CC(C)(COP(=O)([O-])OP(=O)([O-])OC[C@H]1O[C@@H](N2C=NC3=C2N=CN=C3N)[C@H](O)[C@@H]1OP(=O)([O-])[O-])[C@@H](O)C(=O)NCCC(=O)NCCS
- (2S)-2-isopropylmalate (MNXM730929; chebi:1178), C7H10O5, charge -2, SMILES CC(C)[C@@](O)(CC(=O)[O-])C(=O)[O-]
EC numbers: 2.3.3.13 (2-isopropylmalate synthase); 4.1.3.12 (Transferred entry: 2.3.3.13)

The same reaction in each source database:
- BiGG IPPS (2-isopropylmalate synthase): 3-Carboxy-3-hydroxy-4-methylpentanoate + Coenzyme A + H+ = 3-Methyl-2-oxobutanoate + Acetyl-CoA + H2O H2O
- BiGG IPPSh (2-isopropylmalate synthase, chloroplast): 3-Carboxy-3-hydroxy-4-methylpentanoate + Coenzyme A + H+ = 3-Methyl-2-oxobutanoate + Acetyl-CoA + H2O H2O
- BiGG IPPSm (2 isopropylmalate synthase mitochondrial): 3-Carboxy-3-hydroxy-4-methylpentanoate + Coenzyme A + H+ = 3-Methyl-2-oxobutanoate + Acetyl-CoA + H2O H2O
- KEGG R01213 (acetyl-CoA:3-methyl-2-oxobutanoate C-acetyltransferase (thioester-hydrolysing, carboxymethyl-forming); 3-carboxy-3-hydroxy-4-methylpentanoate 3-methyl-2-oxobutanoate-lyase (CoA-acetylating)): alpha-Isopropylmalate + CoA <=> Acetyl-CoA + 3-Methyl-2-oxobutanoic acid + H2O
- MetaCyc 2-ISOPROPYLMALATESYN-RXN: acetyl-CoA + 3-methyl-2-oxobutanoate + H2O => (2S)-2-isopropylmalate + coenzyme A + H+
- Rhea 21524: 3-methyl-2-oxobutanoate + acetyl-CoA + H2O = (2S)-2-isopropylmalate + CoA + H(+)
- SABIO-RK 545: Coenzyme A + 2-Isopropylmalate = H2O + Acetyl-CoA + alpha-Ketovaline
- ModelSEED rxn00902 (acetyl-CoA:3-methyl-2-oxobutanoate C-acetyltransferase (thioester-hydrolysing, carboxymethyl-forming); (CoA-acetylating); 2-isopropylmalate synthase; 3-Carboxy-3-hydroxy-4-methylpentanoate 3-methyl-2-oxobutanoate-lyase; 3-Carboxy-3-hydroxy-4-methylpentanoate 3-methyl-2-oxobutanoate-lyase (CoA-acetylating); 3-carboxy-3-hydroxy-4-methylpentanoate 3-methyl-2-oxobutanoate-lyase (CoA-acetylating); Alpha-IPM synthetase; Alpha-isopropylmalate synthase; R01213; alpha-IPM synthase; alpha-isopropylmalate synthase; alpha-isopropylmalate synthetase; alpha-isopropylmalic synthetase; isopropylmalate synthase; isopropylmalate synthetase): CoA + H+ + 2-Isopropylmalate = H2O + Acetyl-CoA + 3-Methyl-2-oxobutanoate
- ModelSEED rxn27497 (3-carboxy-3-hydroxy-4-methylpentanoate 3-methyl-2-oxobutanoate-lyase (CoA-acetylating); (CoA-acetylating); 2-ISOPROPYLMALATESYN-RXN.d; 2-isopropylmalate synthase; 3-Carboxy-3-hydroxy-4-methylpentanoate 3-methyl-2-oxobutanoate-lyase; 3-Carboxy-3-hydroxy-4-methylpentanoate 3-methyl-2-oxobutanoate-lyase (CoA-acetylating); Alpha-IPM synthetase; Alpha-isopropylmalate synthase; acetyl-CoA:3-methyl-2-oxobutanoate C-acetyltransferase (thioester-hydrolysing, carboxymethyl-forming); alpha-IPM synthase; alpha-isopropylmalate synthase; alpha-isopropylmalate synthetase; alpha-isopropylmalic synthetase; isopropylmalate synthase; isopropylmalate synthetase): H2O + Acetyl-CoA + 3-Methyl-2-oxobutanoate = CoA + H+ + 2-Isopropylmalate
- ModelSEED rxn30151 (2-isopropylmalate synthase; (CoA-acetylating); 3-Carboxy-3-hydroxy-4-methylpentanoate 3-methyl-2-oxobutanoate-lyase; 3-Carboxy-3-hydroxy-4-methylpentanoate 3-methyl-2-oxobutanoate-lyase (CoA-acetylating); 3-carboxy-3-hydroxy-4-methylpentanoate 3-methyl-2-oxobutanoate-lyase (CoA-acetylating); Alpha-IPM synthetase; Alpha-isopropylmalate synthase; LEU4; acetyl-CoA:3-methyl-2-oxobutanoate C-acetyltransferase (thioester-hydrolysing, carboxymethyl-forming); alpha-IPM synthase; alpha-isopropylmalate synthase; alpha-isopropylmalate synthetase; alpha-isopropylmalic synthetase; isopropylmalate synthase; isopropylmalate synthetase): CoA + H+ + 2-Isopropylmalate = H2O + Acetyl-CoA + 3-Methyl-2-oxobutanoate
- VMH 3MOBS: h + Coenzyme A + 3-Carboxy-3-hydroxy-4-methylpentanoate => Water + 3-methyl-2-oxobutanoate + Acetyl-CoA
- VMH IPPS: Water + 3-methyl-2-oxobutanoate + Acetyl-CoA => h + Coenzyme A + 3-Carboxy-3-hydroxy-4-methylpentanoate
